Relations of Homo sapiens FAM47A in Comparative Toxicogenomics Database, through Pathway Commons
This database curates links between chemicals and genes. Its gene-to-gene pairs are inferred by rule, often only because both genes are linked to the same chemical, so the cited papers may not show a direct effect.

FAM47A is affected by CGP 52608 [PMID 28238834]; Resveratrol [PMID 23557933]; valproic acid [PMID 29154799].
FAM47A is in a complex with RORA.